MNXR197507: reaction in the MetaNetX namespace

Reaction: (5E)-3-amino-4-sulfanyl-5-(sulfanylmethylidene)pyrrolidin-2-one (MNXM1368558) + Acceptor (MNXM8975) = (5E)-3-imino-4-sulfanyl-5-(sulfanylmethylidene)pyrrolidin-2-one (MNXM1370832) + a reduced two electron carrier (MNXM36)
Not balanced or not checked.
Compounds:
- (5E)-3-amino-4-sulfanyl-5-(sulfanylmethylidene)pyrrolidin-2-one (MNXM1368558; metacycM:CPD-18202), C5H9N2OS2, charge 1, SMILES [NH3+]C1C(=O)N/C(=C/S)C1S
- Acceptor (MNXM8975; keggC:C00028)
- (5E)-3-imino-4-sulfanyl-5-(sulfanylmethylidene)pyrrolidin-2-one (MNXM1370832; metacycM:CPD-18201), C5H6N2OS2, charge 0, SMILES N=C1C(=O)N/C(=C/S)C1S
- a reduced two electron carrier (MNXM36; metacycM:Donor-H2), H4*, charge 0, SMILES [H][*]([H])([H])[H]
EC numbers: 1.4.99

The same reaction in each source database:
- MetaCyc RXN-16872: (5E)-3-amino-4-sulfanyl-5-(sulfanylmethylidene)pyrrolidin-2-one + an oxidized electron carrier => (5E)-3-imino-4-sulfanyl-5-(sulfanylmethylidene)pyrrolidin-2-one + H+ + a reduced two electron carrier
